MNXR193652: reaction in the MetaNetX namespace

Reaction: FADH2 (MNXM1105762) + Pyrrolomycin C (MNXM1132714) + 3 H(+) (MNXM1) + O2 (MNXM735438) + chloride (MNXM735978) = Pyrrolomycin D (MNXM1132720) + FAD (MNXM1364149) + 2 H2O (WATER)
Mass and charge balanced.
EC numbers: 1.14.19

The same reaction in each source database:
- MetaCyc RXN-22092: pyrrolomycin C + chloride + FADH2 + dioxygen => pyrrolomycin D + FAD + 2 H2O
